Category: Collagen beta(1-O)galactosyltransferases
Organism: Homo sapiens
Source: HGNC, mainclass

Members (2):
1. COLGALT1, COLGALT2